TMEM169
Organism: Homo sapiens
Identifier: Q96HH4
Protein name: Transmembrane protein 169

Regulation collected from pathway and interaction resources:
AR (Androgen receptor) regulates transcription of TMEM169 [HTRIdb; PMID 20610535]
FOXP3 (Forkhead box protein P3) regulates transcription of TMEM169 [HTRIdb; PMID 20554955]

Intercellular roles and location: intracellular, transmembrane